CIBAR1-DT (Homo sapiens): relations recorded in Comparative Toxicogenomics Database

CIBAR1-DT is affected by 4,4'-sulfonyldiphenol [PMID 31601247]; S-(1,2-dichlorovinyl)-L-cysteine [PMID 35811015]; aflatoxin B1 [PMID 30157460]; bisphenol A [PMID 31601247]; fulvestrant [PMID 31601247]; lipopolysaccharide [PMID 35811015]; rotenone [PMID 29955902].